A biochemical reaction

[Equation]
3,4-Dihydroxy-5-polyprenylbenzoate + S-Adenosyl-L-methionine <=> 3-Methoxy-4-hydroxy-5-polyprenylbenzoate + S-Adenosyl-L-homocysteine

[Compounds]
S-Adenosyl-L-methionine (C00019, C15H22N6O5S)
S-Adenosyl-L-homocysteine (C00021, C14H20N6O5S)
3,4-Dihydroxy-5-polyprenylbenzoate (C17554, C12H14O4(C5H8)n)
3-Methoxy-4-hydroxy-5-polyprenylbenzoate (C17559, C13H16O4(C5H8)n)

[Substrate-product pairs]
S-Adenosyl-L-methionine / S-Adenosyl-L-homocysteine (RC00003)
3,4-Dihydroxy-5-polyprenylbenzoate / 3-Methoxy-4-hydroxy-5-polyprenylbenzoate (RC00392)

[Pathways]
Ubiquinone and other terpenoid-quinone biosynthesis (map00130)
Metabolic pathways (map01100)
Biosynthesis of secondary metabolites (map01110)
Biosynthesis of cofactors (map01240)

[Modules]
Ubiquinone biosynthesis, eukaryotes, 4-hydroxybenzoate + polyprenyl-PP => ubiquinone (M00128)

The reaction described above: S-adenosyl-L-methionine:3,4-dihydroxy-5-polyprenylbenzoate 3-O-methyltransferase
KEGG reaction R08771

[Enzymes]
polyprenyldihydroxybenzoate methyltransferase (EC 2.1.1.114)

[Orthologs]
polyprenyldihydroxybenzoate methyltransferase / 3-demethylubiquinol 3-O-methyltransferase (COQ3, K00591): human COQ3; budding yeast COQ3; Arabidopsis COQ3

[Comment]
general reaction (see R04711, n=5-9)

[Cross-references]
RHEA: 44455
